MNXR200026: reaction in the MetaNetX namespace

Reaction: prostaglandin F2alpha = 2,3,4,5-tetranor-prostaglandin FM
Not balanced or not checked.
Compounds:
- prostaglandin F2alpha (MNXM1364070; chebi:57404), C20H33O5, charge -1, SMILES CCCCC[C@H](O)/C=C/[C@@H]1[C@@H](C/C=C\CCCC(=O)[O-])[C@@H](O)C[C@H]1O
- 2,3,4,5-tetranor-prostaglandin FM (MNXM83989; chebi:73989), C16H26O7, charge 0, SMILES O=C(O)CCCCC(=O)CC[C@@H]1[C@@H](CCC(=O)O)[C@@H](O)C[C@H]1O

The same reaction in each source database:
- MetaCyc RXN-23404: prostaglandin F2alpha => 2,3,4,5-tetranor-prostaglandin FM
